Compound: Penicillin F
KEGG compound C17402
Also called: 2-Pentenylpenicillin

[Properties]
- Formula: C14H20N2O4S
- Exact mass: 312.1144
- Mol weight: 312.39

[Cross-references]
- CAS: 118-53-6
- PubChem: 96023755
- ChEBI: 81063
- J-GLOBAL: J10.075G
